Reaction: L-leucine (MNXM1106761) + glycine (MNXM29) + ATP (MNXM3) = glycyl-L-leucine (MNXM126241) + H(+) (MNXM1) + ADP (MNXM40333) + phosphate (MNXM9)
Mass and charge balanced.
Compounds:
- L-leucine (MNXM1106761; chebi:57427), C6H13NO2, charge 0, SMILES CC(C)C[C@H]([NH3+])C(=O)[O-]
- glycine (MNXM29; chebi:57305), C2H5NO2, charge 0, SMILES [NH3+]CC(=O)[O-]
- ATP (MNXM3; chebi:30616), C10H12N5O13P3, charge -4, SMILES NC1=NC=NC2=C1N=CN2[C@@H]1O[C@H](COP(=O)([O-])OP(=O)([O-])OP(=O)([O-])[O-])[C@@H](O)[C@H]1O
- glycyl-L-leucine (MNXM126241; chebi:143163), C8H16N2O3, charge 0, SMILES CC(C)C[C@H](NC(=O)C[NH3+])C(=O)[O-]
- H(+) (MNXM1; mnx:PROTON), H, charge 1, SMILES [H+]
- ADP (MNXM40333; chebi:456216), C10H12N5O10P2, charge -3, SMILES NC1=NC=NC2=C1N=CN2[C@@H]1O[C@H](COP(=O)([O-])OP(=O)([O-])[O-])[C@@H](O)[C@H]1O
- phosphate (MNXM9; chebi:43474), HO4P, charge -2, SMILES [H]OP(=O)([O-])[O-]

The same reaction in each source database:
- BiGG: ADP C10H12N5O10P2 + H+ + Phosphate + Gly Leu C8H16N2O3 = ATP C10H12N5O13P3 + Glycine + L-Leucine
- ModelSEED: ATP + Glycine + L-Leucine = ADP + Phosphate + H+ + Gly-Leu

Names: L amino acid ligase Gly Leu; L-amino acid ligase (Gly-Leu); LAAL13

Source identifiers: BiGG LAAL13, ModelSEED rxn09901
MetaNetX MNXR191125
